Curated chemical-gene interactions, Comparative Toxicogenomics Database
Organism: Homo sapiens

Effects on cell and tissue processes:
- the compound affects regulation of heart rate (PMID 6190489)

Compound: dihydrochandonium (MeSH C021177)
